MNXR174167: cytidine monophosphoacetylneuraminate-lactosylceramide alpha2,3- sialyltransferase

Reaction: CMP (MNXM1103302) + GM3 (MNXM1371881) = CMP-N-acetyl-beta-neuraminate (MNXM1103953) + Lactosyl-Ceramides (MNXM527861)
Not balanced or not checked.
Compounds:
- CMP (MNXM1103302; chebi:60377), C9H12N3O8P, charge -2, SMILES NC1=NC(=O)N([C@@H]2O[C@H](COP(=O)([O-])[O-])[C@@H](O)[C@H]2O)C=C1
- GM3 (MNXM1371881; seedM:cpd12599), C42H72N2O21*, charge -1, SMILES [*]C(=O)N[C@@H](CO[C@@H]1O[C@H](CO)[C@@H](O[C@@H]2O[C@H](CO)[C@H](O)[C@H](O[C@]3(C(=O)[O-])C[C@H](O)[C@@H](NC(C)=O)[C@H]([C@H](O)[C@H](O)CO)O3)[C@H]2O)[C@H](O)[C@H]1O)[C@H](O)/C=C/CCCCCCCCCCCCC
- CMP-N-acetyl-beta-neuraminate (MNXM1103953; chebi:57812), C20H29N4O16P, charge -2, SMILES CC(=O)N[C@H]1[C@H]([C@H](O)[C@H](O)CO)O[C@](OP(=O)([O-])OC[C@H]2O[C@@H](N3C=CC(N)=NC3=O)[C@H](O)[C@@H]2O)(C(=O)[O-])C[C@@H]1O
- Lactosyl-Ceramides (MNXM527861; seedM:cpd27394), C31H56NO13*, charge 0, SMILES [*]C(=O)N[C@@H](CO[C@@H]1O[C@H](CO)[C@@H](O[C@@H]2O[C@H](CO)[C@H](O)[C@H](O)[C@H]2O)[C@H](O)[C@H]1O)[C@H](O)/C=C/CCCCCCCCCCCCC
EC numbers: 2.4.99.9 (Transferred entry: 2.4.3.9)

The same reaction in each source database:
- ModelSEED rxn17637 (cytidine monophosphoacetylneuraminate-lactosylceramide alpha2,3- sialyltransferase; 2.4.99.9-RXN.c; CMP-N-acetylneuraminate:beta-D-galactosyl-(1->4)-beta-D-glucosyl(1<->1)ceramide alpha-(2->3)-N-acetylneuraminyltransferase; CMP-N-acetylneuraminate:beta-D-galactosyl-(1->4)-beta-D-glucosyl-(1<->1)-ceramide alpha-(2->3)-N-acetylneuraminyltransferase; CMP-N-acetylneuraminate:lactosylceramide alpha-2,3-N-acetylneuraminyltransferase; CMP-acetylneuraminate-lactosylceramide-sialyltransferase; CMP-acetylneuraminic acid:lactosylceramide sialyltransferase; CMP-sialic acid:lactosylceramide-sialyltransferase; GM3 synthase; GM3 synthetase; SAT 1; cytidine monophosphoacetylneuraminate-lactosylceramide sialyltransferase; ganglioside GM3 synthetase; lactosylceramide alpha-2,3-sialyltransferase): CMP-N-acetylneuraminate + Lactosyl-Ceramides = CMP + H+ + GM3
